Organism: Sulfolobus solfataricus P2
Source: RegPrecise 3
Regulator type: Transcription factor
Size: 6 genes in 2 operons
Method: comparative genomics reconstruction; positions are relative to the first gene's start codon

Regulated operons:
Operon ribB-ribE-ribH-arfA-pyrD
  Site: ATGAGTAAATACTTTT at -46 (score 5.1)
  ribB (SSO0402): 3,4-dihydroxy-2-butanone 4-phosphate synthase
  ribE (SSO0401): Riboflavin synthase archaeal (EC 2.5.1.9)
  ribH (SSO0400): 6,7-dimethyl-8-ribityllumazine synthase (EC 2.5.1.9)
  arfA (SSO0399): GTP cyclohydrolase III (EC 3.5.4.29)
  pyrD (SSO0398): Pyrimidine deaminase archaeal predicted (EC 3.5.4.26)
Operon ribT
  Site: CTTGGTATATACTAAT at -59 (score 5.2)
  ribT (SSO0290): Predicted riboflavin transporter ribT

Regulon: RbkR regulon
Biological process: Riboflavin biosynthesis
Effector: Flavin mononucleotide
Regulator family: [Other]
Regulator locus tag: SSO0955
Regulog: RbkR - Sulfolobales
